# CMP-N-acetylneuraminate + GT1b <=> CMP + GQ1b
KEGG reaction R05950

[Equation]
CMP-N-acetylneuraminate + GT1b <=> CMP + GQ1b

[Pathways]
Glycosphingolipid biosynthesis - ganglio series (map00604)
Metabolic pathways (map01100)

[Enzymes]
(EC 2.4.99.-)

[Orthologs]
alpha-N-acetyl-neuraminate alpha-2,8-sialyltransferase (sialyltransferase 8E) (ST8SIA5, K03369): human ST8SIA5

[Comment]
Siat8e
Same as: R05114
